Expanding our Understanding of Sequence-Function Relationships of Type II Polyketide Biosynthetic Gene Clusters: Bioinformatics-Guided Identification of Frankiamicin A from Frankia sp. EAN1pec
Expanding our Understanding of Sequence-Function Relationships of Type II Polyketide Biosynthetic Gene Clusters: Bioinformatics-Guided Identification of Frankiamicin A from Frankia sp. EAN1pec. Yasushi Ogasawara, et al. PLoS One. 2015;10(4):e0121505. PMC4383371, F8

The minimal polyketide synthase FkmABC catalyze conversion of 12 malonyl-CoA units to the 24 carbon poly-β-ketone 6; TcmN-like aromatase/cyclase FkmC1 catalyzes closure and aromatization of rings A and B; FkmC2, C3, O1, and O2 catalyze closure of the C, D, and E rings, aromatization of the C and E rings, and oxygenation of the B ring; FkmD catalyzes reduction of the C-6 ketone to form G-2A (5); and a P450 monooxygenase catalyzes C-5 hydroxylation to generate frankiamicin A (4).
